lycorine
Mus musculus, Comparative Toxicogenomics Database, MeSH C015330

Interactions in context:
- lycorine inhibits the reaction [Carbon Tetrachloride results in increased expression of ACTA2 mRNA] (PMID 38925513)
- lycorine inhibits the reaction [Carbon Tetrachloride results in increased expression of ACTA2 protein] (PMID 38925513)
- lycorine inhibits the reaction [Carbon Tetrachloride results in increased phosphorylation of AKT1 protein] (PMID 38925513)
- lycorine inhibits the reaction [Carbon Tetrachloride results in increased expression of COL1A1 mRNA] (PMID 38925513)
- lycorine inhibits the reaction [Carbon Tetrachloride results in increased expression of GPT protein] (PMID 38925513)
- lycorine inhibits the reaction [Lipopolysaccharides results in increased secretion of IL6 protein] (PMID 22155741)
- lycorine inhibits the reaction [Carbon Tetrachloride results in increased phosphorylation of JAK2 protein] (PMID 38925513)
- lycorine inhibits the reaction [Lipopolysaccharides results in increased phosphorylation of MAPK14 protein] (PMID 22155741)
- lycorine inhibits the reaction [Lipopolysaccharides results in increased expression of NOS2 mRNA] (PMID 22155741)
- lycorine inhibits the reaction [Lipopolysaccharides results in increased expression of NOS2 protein] (PMID 22155741)
- lycorine inhibits the reaction [Lipopolysaccharides results in increased expression of PTGS2 protein] (PMID 22155741)
- lycorine inhibits the reaction [Lipopolysaccharides results in increased phosphorylation of STAT1 protein] (PMID 22155741)
- lycorine inhibits the reaction [Carbon Tetrachloride results in increased phosphorylation of STAT3 protein] (PMID 38925513)
- lycorine inhibits the reaction [Lipopolysaccharides results in increased phosphorylation of STAT3 protein] (PMID 22155741)
- lycorine inhibits the reaction [Lipopolysaccharides results in increased secretion of TNF protein] (PMID 22155741)

Effects on cell and tissue processes:
- lycorine inhibits the reaction [Carbon Tetrachloride results in increased collagen fibril organization], in Liver (PMID 38925513)
- lycorine inhibits the reaction [[Carbon Tetrachloride results in increased collagen fibril organization] which results in increased abundance of Hydroxyproline], in Liver (PMID 38925513)
- lycorine inhibits the reaction [INS protein results in increased establishment of protein localization to plasma membrane], in 3T3-L1 Cells (PMID 30591588)
- lycorine inhibits the reaction [[INS protein results in increased establishment of protein localization to plasma membrane] which affects the localization of SLC2A4 protein], in 3T3-L1 Cells (PMID 30591588)
- lycorine inhibits the reaction [[Carbon Tetrachloride results in increased hepatocyte homeostasis] which results in increased necrotic cell death], in Hepatocytes (PMID 38925513)
- lycorine inhibits the reaction [Carbon Tetrachloride results in increased necrotic cell death], in Hepatocytes (PMID 38925513)
- lycorine results in decreased virion component, in Blood (PMID 30918074)
